Dental iodine glycerin (JP18)
KEGG drug D04880
Also called: Iodine glycerin (TN)

[Properties]
* Component: Iodine, Potassium iodide, Zinc sulfate, Glycerin

[Efficacy]
* Disinfectant

[Classification]
* Therapeutic category of drugs in Japan > 2  Agents affecting individual organs > 27  Dental preparations > 273  Analgesics and sedatives > 2730  Analgesics and sedatives
* Drugs listed in the Japanese Pharmacopoeia > Chemicals

[Comment]
* Therapeutic category: 2730
* Product: D04880<JP>

[Cross-references]
* PubChem: 17398208
